Kalafungin (USAN)
KEGG drug D04648

[Properties]
- Formula: C16H12O6
- Exact mass: 300.0634
- Mol weight: 300.26

[Efficacy]
- Antifungal

[Cross-references]
- CAS: 11048-15-0
- PubChem: 47206491
- LigandBox: D04648
- NIKKAJI: J10.449C
